Pathway: fatty acid biosynthesis
Organism: Wigglesworthia glossinidia brevipalpis

Class: Lipid metabolism

Member: Acyl carrier protein, gene acpP (WIGBR0920), UniProt Q8D3A9
  Location: Cytoplasm
  Function: Carrier of the growing fatty acid chain in fatty acid biosynthesis.
  Evidence for the pathway: by sequence model
Member: 3-hydroxydecanoyl-[acyl-carrier-protein] dehydratase, gene fabA (WIGBR3000), UniProt Q8D2Q4, EC 4.2.1.59, 5.3.3.14
  a (3R)-hydroxyacyl-[ACP] = a (2E)-enoyl-[ACP] + H2O [RHEA:13097]
  (3R)-hydroxydecanoyl-[ACP] = (2E)-decenoyl-[ACP] + H2O [RHEA:41860]
  (2E)-decenoyl-[ACP] = (3Z)-decenoyl-[ACP] [RHEA:23568]
  Location: Cytoplasm
  Evidence for the pathway: by sequence model
